MNXR159026: Beta-ketoacyl CoA thiolase (12:1 3-oxo-(6Z))

Reaction: 3-oxo-(6Z)-dodecenoyl-CoA + CoA = acetyl-CoA + cis-dec-4-enoyl-CoA
Not balanced or not checked.
Compounds:
- 3-oxo-(6Z)-dodecenoyl-CoA (MNXM1091862; biggM:3od6coa)
- CoA (MNXM727276; chebi:57287), C21H32N7O16P3S, charge -4, SMILES CC(C)(COP(=O)([O-])OP(=O)([O-])OC[C@H]1O[C@@H](N2C=NC3=C2N=CN=C3N)[C@H](O)[C@@H]1OP(=O)([O-])[O-])[C@@H](O)C(=O)NCCC(=O)NCCS
- acetyl-CoA (MNXM1104266; chebi:57288), C23H34N7O17P3S, charge -4, SMILES CC(=O)SCCNC(=O)CCNC(=O)[C@H](O)C(C)(C)COP(=O)([O-])OP(=O)([O-])OC[C@H]1O[C@@H](N2C=NC3=C2N=CN=C3N)[C@H](O)[C@@H]1OP(=O)([O-])[O-]
- cis-dec-4-enoyl-CoA (MNXM1105051; chebi:29140), C31H52N7O17P3S, charge 0, SMILES CCCCC/C=C\CCC(=O)SCCNC(=O)CCNC(=O)[C@H](O)C(C)(C)COP(=O)(O)OP(=O)(O)OC[C@H]1O[C@@H](N2C=NC3=C2N=CN=C3N)[C@H](O)[C@@H]1OP(=O)(O)O

The same reaction in each source database:
- BiGG KAT121_3OXO6Z_m (Beta-ketoacyl CoA thiolase (12:1 3-oxo-(6Z))): Acetyl-CoA + (4Z)-decenoyl-CoA = Coenzyme A + 3-oxo-(6Z)-dodecenoyl-CoA
- BiGG KAT121_3OXO6Z_x (Beta-ketoacyl CoA thiolase (12:1 3-oxo-(6Z))): Acetyl-CoA + (4Z)-decenoyl-CoA = Coenzyme A + 3-oxo-(6Z)-dodecenoyl-CoA
